Polypeptide chain elongation in Chlorobium limicola (strain DSM 245 / NBRC 103803 / 6330)

Class: Protein biosynthesis

Member: Elongation factor P, gene efp (Clim_0200), UniProt B3EER6
  Location: Cytoplasm
  Function: Involved in peptide bond synthesis. Stimulates efficient translation and peptide-bond synthesis on native or reconstituted 70S ribosomes in vitro. Probably functions indirectly by altering the affinity of the ribosome for aminoacyl-tRNA, thus increasing their reactivity as acceptors for peptidyl transferase.
  Evidence for the pathway: by sequence model
